Causal activity model. Organism: Homo sapiens, HIV-1 M:B_HXB2R.

1. molecular function inhibitor activity, enabled by GBP2 [PMID 31091448]
   input: FURIN [PMID 31091448]
   occurs in: Golgi membrane [PMID 31091448]
   part of: defense response to virus [PMID 31091448]
   directly negatively regulates (-) step 3 (FURIN endopeptidase activity) [PMID 31091448]

2. molecular function inhibitor activity, enabled by GBP5 [PMID 31091448]
   input: FURIN [PMID 31091448]
   occurs in: Golgi membrane [PMID 31091448]
   part of: defense response to virus [PMID 31091448]
   directly negatively regulates (-) step 3 (FURIN endopeptidase activity) [PMID 31091448]

3. endopeptidase activity, enabled by FURIN [PMID 31091448]
   input: env [PMID 31091448]
   part of: protein maturation [PMID 31091448]
   directly positively regulates (+) step 4 (env receptor ligand activity) [PMID 31091448]

4. receptor ligand activity, enabled by env [PMID 9641677]
   input: CD4 [PMID 9641677]
   occurs in: host cell plasma membrane [PMID 9110072]
   part of: symbiont entry into host cell [PMID 9641677]
   directly positively regulates (+) step 5 (CD4 virus receptor activity) [PMID 9641677]

5. virus receptor activity, enabled by CD4 [PMID 9641677]
   occurs in: plasma membrane [PMID 19333378]
   part of: symbiont entry into host cell [PMID 9641677]

Gene products: CD4, FURIN, GBP2, GBP5, env

Model: GBP2 and GBP5 inhibit FURIN-mediated cleavage of HIV-1 envelope protein, inhibiting viral infectivity (Human)